Prodigiosin biosynthesis in Corynebacterium striatum
Subsystem of iCstrKCNa01FB23 (BioModels MODEL2304270005), a genome-scale metabolic model of Corynebacterium striatum. It holds 1 reaction and 1 gene.

reaction | equation | compartment | EC | gene rule | PMID
Fatty-acyl-ACP hydrolase | Dodecanoyl-ACP (n-C12:0ACP) + H2O → Acyl carrier protein + Dodecanoate (n-C12:0) + H+ | cytosol | 3.1.2.21 | WP_086890757 | -